MNXR118850: reaction in the MetaNetX namespace

Reaction: 2 an oxidized adrenodoxin + ecdysone + H2O = 2 H(+) + O2 + 2-deoxyecdysone + 2 a reduced  adrenodoxin
Mass and charge balanced.
Compounds:
- an oxidized adrenodoxin (MNXM1195; metacycM:Oxidized-adrenal-ferredoxins), Fe2S2*8, charge 2, SMILES [*][*][Fe+3]1([*][*])[S-2][Fe+3]([*][*])([*][*])[S-2]1
- ecdysone (MNXM727021; chebi:16688), C27H44O6, charge 0, SMILES C[C@H]([C@H](O)CCC(C)(C)O)[C@H]1CC[C@@]2(O)C3=CC(=O)[C@@H]4C[C@@H](O)[C@@H](O)C[C@]4(C)[C@H]3CC[C@]12C
- H2O (WATER; mnx:WATER), H2O, charge 0, SMILES [H]O[H]
- H(+) (MNXM1; mnx:PROTON), H, charge 1, SMILES [H+]
- O2 (MNXM735438; chebi:15379), O2, charge 0, SMILES O=O
- 2-deoxyecdysone (MNXM739339; chebi:19566), C27H44O5, charge 0, SMILES C[C@H]([C@H](O)CCC(C)(C)O)[C@H]1CC[C@@]2(O)C3=CC(=O)[C@@H]4C[C@@H](O)CC[C@]4(C)[C@H]3CC[C@]12C
- a reduced  adrenodoxin (MNXM804; metacycM:Reduced-adrenal-ferredoxins), Fe2S2*8, charge 1, SMILES [*][*][Fe+2]1([*][*])[S-2][Fe+3]([*][*])([*][*])[S-2]1
EC numbers: 1.14.15

The same reaction in each source database:
- MetaCyc RXN-14679: 2-deoxyecdysone + 2 a reduced  adrenodoxin + dioxygen + 2 H+ => ecdysone + 2 an oxidized adrenodoxin + H2O
- ModelSEED rxn48064: O2 + 2 H+ + 2-Deoxyecdysone + 2 Reduced-adrenal-ferredoxins = H2O + Ecdysone + 2 Oxidized-adrenal-ferredoxins
